Pathway figure: Microbiota-derived tryptophan metabolites in vascular inflammation and cardiovascular disease
Paper: Microbiota-derived tryptophan metabolites in vascular inflammation and cardiovascular disease. Nadja Paeslack, et al. Amino Acids. 2022;54(10):1339-1356. PMC9641817, F1

Caption: Metabolic pathways of tryptophan. A Kynurenine pathway in host immune cells and intestinal epithelial cells. B Indole pyruvate pathway performed by gut microbiota. C Serotonin pathway performed by enteroendocrine cells. Key enzymes of the pathways are displayed in green: ArAT aromatic amino acid transaminase, IDO1 indolamine-2,3-dioxygenase-1, TNA tryptophanase, TpH1 tryptophan hydroxylase 1, TrpD tryptophan dehydrogenase
